Organism: Bacillus clausii KSM-K16
Source: RegPrecise 3
Regulator type: RNA regulatory element
Size: 2 genes in 1 operons
Method: comparative genomics reconstruction; positions are relative to the first gene's start codon

Regulated operons:
- cysE-cysS. Element: ACAAAACGTTGAATG... at -270 (score 86.1). Genes: cysE (ABC0128): Serine acetyltransferase (EC 2.3.1.30); cysS (ABC0129): Cysteinyl-tRNA synthetase (EC 6.1.1.16).

Regulon: T-box(Cys) regulon
Biological process: Amino acid metabolism
Effector: Cys-tRNA
Regulator family: RF00230
Regulog: T-box(Cys) - Bacillales
